Organism: Homo sapiens

Regulation collected from pathway and interaction resources:
ATM (Serine-protein kinase ATM) acts on [this gene product] [SPIKE; PMID 17525332]
AR (Androgen receptor) regulates transcription of [this gene product] [HTRIdb; PMID 20610535]
ESR2 (Estrogen receptor beta) regulates transcription of [this gene product] [PAZAR; PMID 21235772]
Binding partners, no direction known: APP [HINT, InnateDB; PMID 21244100, 21832049]

Intercellular roles and location: intracellular

Target: HP1BP3
Identifier: Q5SSJ5
Protein name: Heterochromatin protein 1-binding protein 3